Tdp1 (MGI:MGI:1920036)
Organism: Mus musculus
Type: Gene Ontology causal activity model

Annotated activities:
- Tdp1 acts causally upstream of or within DNA repair (occurs in fibroblast) [PMID 21390131]
- Tdp1 acts causally upstream of or within single strand break repair [PMID 17914460]
Other statements:
- Tdp1 (located in not cytoplasm) [PMID 17948061]
- Tdp1 (located in nucleus) [PMID 17948061]